OptFlux repository model iCM925: Biotin metabolism
Organism: an organism that the file does not name
3 reactions and 4 genes.

- 8aonn + amet => amob + dann in the cytoplasm. AMAOT, encoded by Cbei_4347.
- amet + dtbt + s => btn + dad-5 + h + met-L in the cytoplasm. Biotin synthase (EC 2.8.1.6), encoded by Cbei_0301 or Cbei_1914.
- atp + btn + h => btamp + ppi in the cytoplasm. Biotin acetyl CoA carboxylase ligase (EC 6.2.1.11, 6.3.4.10, 6.3.4.11), encoded by Cbei_1015.

Genes: Cbei_4347, Cbei_1015, Cbei_0301, Cbei_1914